Pathway figure: CXCL12 is highly expressed in tissues like lungs, liver, and bone marrow and is also secreted by tumor and stromal cells
Paper: The Intricate Role of CXCR4 in Cancer. Samit Chatterjee, et al. Adv Cancer Res. ;124:31-82. PMC4322894, Figure 2.1
Candidate Homo sapiens genes, from OCR of the figure and alias matching: CXCL12, CXCR4, RHO, CDC42, CRK, BAD, PPA2, CTNNB1

Caption: (A) CXCL12 is highly expressed in tissues like lungs, liver, and bone marrow and is also secreted by tumor and stromal cells. CXCR4/CXCL12 interaction results in increased proliferative, migratory, and invasive properties of tumor cells that enable them to escape from primary tumors. CXCR4-expressing tumor cells migrate toward CXCL12 gradient and home to organs that release CXCL12. (B) Schematic diagram of CXCR4/CXCL12 signaling pathway.
